Complex: Interleukin-15 receptor-ligand complex
Organism: Homo sapiens
Complex Portal accession: CPX-627
Also called: IL15RA-IL2RB-IL2RG complex; IL15RA-IL2RB-Gc complex; IL15 receptor complex
Assembly: Heterotetramer

Transmembrane complex formed on the binding of extracellular interleukin-15 (IL15) to its receptor (IL15R). IL15 binding to the unique high affinity IL15RA and the shared IL2RB and IL2RG subunits results in the assembly of the complete complex, inducing activation of Janus kinases, JAK1 and JAK3, resulting in the phosphorylation of STAT3 via IL2RB and of STAT5 via IL2RG. This causes activation of PI3K/Akt/mTOR and Ras/Raf/MAPK signaling cascades, resulting in an anti-apoptotic program. Other signalling pathways include, PDGFR and IL15/Akt/XBP1 to mediate Natural Killer (NK) cell survival, and the trans-endocytosis of the membrane-associated IL15-IL15RA complex into NK cells, leading to the activation of STAT5 and subsequent induction of proliferation and survival signals. IL15 is a pleiotropic cytokine expressed constitutively by monocytes, macrophages, dendritic cells (DCs), keratinocytes, epidermal skin cells, fibroblasts, various epithelial cells, bone marrow stromal cells, and nerve cells. IL15 binding to IL15R mediates signalling activities including the proliferation of Natural Killer (NK) cells, NK-T cells, CD8+ cytotoxic T cells, memory-T cells, intestinal intraepithelial lymphocytes and large granular lymphocytes. Thought to have a role in respiratory diseases such as sarcoidosis and tuberculosis through its role in Th1-driven-inflammation, IL15 also negatively regulates apoptosis and its anti-tumour potential makes it an attractive target for cancer immunotherapy.

Properties: IL15RA binds IL15 with greater affinity than IL2RB and IL2RG. Soluble (sIL15RA) and membrane-bound forms are both functional, including the soluble IL15-IL15RA complex formed through the critical IL15RA Sushi domain, where sIL15RA is a potent inhibitor of IL15. IL15RA influences the interaction between IL15 and IL2RB but IL15RA does not make contact with IL2RB. It is thought that IL15RA might stabilize the conformation of IL15 enabling it more competent in binding IL2RB. IL15 binding to IL15RA and IL2RB/IL2RG on the same cell (cis-presentation) results in autocrine signalling, while IL15 binding to IL15RA and presentation to another cell expressing IL2RB/IL2RG (trans-presentation) results in paracrine signalling.

Gene Ontology: interleukin-15 receptor complex (GO:1905543); positive regulation of MAPK cascade (GO:0043410); interleukin-15 receptor activity (GO:0042010); protein tyrosine kinase activity (GO:0004713); JAK-STAT cascade (GO:0007259); interleukin-15-mediated signaling pathway (GO:0035723); negative regulation of apoptotic process (GO:0043066)

Components:
1. IL2RB (Interleukin-2 receptor subunit beta, UniProt P14784), 1 copy
2. IL2RG (Cytokine receptor common subunit gamma, UniProt P31785), 1 copy
3. IL15 (Interleukin-15, UniProt P40933), 1 copy
4. IL15RA (Interleukin-15 receptor subunit alpha, UniProt Q13261), 1 copy

Disease: Implicated in severe combined immunodeficiency (SCID) due to gamma chain deficiency (SCID-X1) [EFO:0005555]. Mutations in genes encoding the common gamma chain protein, IL-2RG (shared by IL-2,IL-4,IL-7,IL-9,IL-16 and IL-21 receptors) results in a non-functional gamma chain, which in turn results in defective interleukin signalling, minimal or ascent T- and NK cells and non-functional B-cells. Characterized by severe and recurrent infections, it is associated with diarrhea and failure to thrive.; Implicated in rheumatoid arthiritis (EFO:0000685), a chronic, systemic autoimmune disorder characterized by inflammation in the synovial membranes and articular surfaces.
PDB structures: 4GS7, 2Z3Q, 2Z3R
hu.MAP: huMAP3_01384.1
Evidence: physical interaction evidence used in manual assertion (ECO:0000353); intact:EBI-8699433
References: PMID 37251333, PMID 11418660, PMID 37153603, PMID 23104097, PMID 16815076, PMID 17643103, PMID 10627470